SCX (scleraxis bHLH transcription factor)
Homo sapiens, CollecTRI

Content: signed transcription factor to target gene interactions collected from curated and text-mined resources

Activated targets (6):
- TF (transferrin): GEREDB; PMID 15831523
- SHBG (sex hormone binding globulin): ExTRI, GEREDB; PMID 15831523
- COL2A1 (collagen type II alpha 1 chain): GOA; PMID 19828133
- ACAN (aggrecan): ExTRI, GEREDB; PMID 9368062
- COL1A2 (collagen type I alpha 2 chain): ExTRI, TFactS; PMID 19828133, 22796342
- SPP1 (secreted phosphoprotein 1): GEREDB; PMID 9368062

Targets with no sign in the literature, counted as activated by default (7):
- TNMD (tenomodulin): GEREDB; PMID 16876153
- ADRA1D (adrenoceptor alpha 1D): ExTRI; PMID 19828133
- BMP4 (bone morphogenetic protein 4): ExTRI; PMID 20059955
- DAB1 (DAB adaptor protein 1): ExTRI; PMID 16613610
- SMN2 (survival of motor neuron 2, centromeric): ExTRI, NTNU curated; PMID 22474292
- COL1A1 (collagen type I alpha 1 chain): ExTRI, GEREDB; PMID 17430895
- HLA-E (major histocompatibility complex, class I, E): ExTRI; PMID 1652755
